Organism: Homo sapiens
Assembly: Heterotrimer

Components:
peptide antigen (CHEBI:166824), 1 copy
HLA-C (HLA class I histocompatibility antigen, C alpha chain, UniProt P10321), 1 copy
B2M (Beta-2-microglobulin, UniProt P61769), 1 copy

Reactome: R-HSA-167755
Evidence: physical interaction evidence used in manual assertion (ECO:0000353); wwpdb:1QQD
References: PMID 10429675, PMID 25311805

Complex: Classical MHC Ia complex, HLA-C-B2M
Complex Portal accession: CPX-26561

Antigen-presenting major histocompatibility complex which presents the bound peptide antigen to CD8+ cytotoxic T-lymphocytes. The complex assembles in the endoplasmic reticulum and is transported to the cell surface. Presents primarily viral and tumor-derived peptides. HLA-C is expressed at relatively low levels on the cell surface and presents antigens less efficiently than HLA-A and -B. Its primary function may be in natural killer cell recognition.

Properties: Two membrane-distal domains (alpha-1 and alpha-2) form a groove that binds to a peptide of 8-11 amino acids. B2M stabilizes the conformational orientation of the peptide binding groove associating with a third domain (alpha-3) and restricts the peptide length in the groove. Polymorphism of the MHC proteins results in different peptide-binding grooves that recognize unique peptides owing to variations in the anchor residues to which peptides dock.

Gene Ontology: antigen processing and presentation of exogenous peptide antigen via MHC class Ib (GO:0002477); regulation of natural killer cell mediated immunity (GO:0002715); MHC class I receptor activity (GO:0032393); MHC class Ib protein complex (GO:0032398)